Tetrachlorodibenzodioxin
Phalacrocorax auritus, Comparative Toxicogenomics Database, MeSH D013749

Tetrachlorodibenzodioxin results in increased expression of protein:
- CYP1A5 (PMID 9630459)
